Altered, Meiotic chromosome dynamics leads to Decreased spermatogenesis
Key event relationship 2384, AOP-Wiki
Upstream event: Altered, Meiotic chromosome dynamics
Downstream event: Decreased spermatogenesis

Part of:
- Deposition of ionizing energy leads to population decline via impaired meiosis (AOP 396)